A compound

Properties:
Formula: C5H8O5
Exact mass: 148.0372
Mol weight: 148.11

Reactions:
D-Xylose + NAD+ <=> this compound + NADH + H+ (R01429, EC 1.1.1.121, 1.1.1.175)
D-Xylose + NADP+ <=> this compound + NADPH + H+ (R01430, EC 1.1.1.179)
this compound + H2O <=> D-Xylonate (R02427, EC 3.1.1.110)

Pathways:
Pentose and glucuronate interconversions (map00040)
Metabolic pathways (map01100)

The compound described above: D-Xylonolactone
KEGG compound C02266
Also called: D-Xylono-1,5-lactone

Cross-references:
PubChem: 5327
ChEBI: 15867
J-GLOBAL: J2.735.715F
